4-hydroxy-3-methylbut-2-en-1-yl diphosphate synthase (flavodoxin) (gene ISPG, UniProt A0Q6U8, HMDBP12188); also called 1-hydroxy-2-methyl-2-(E)-butenyl 4-diphosphate synthase

Organism: Francisella tularensis subsp. novicida U112
EC: 1.17.7.3
Specific function: Converts 2C-methyl-D-erythritol 2,4-cyclodiphosphate (ME-2,4cPP) into 1-hydroxy-2-methyl-2-(E)-butenyl 4-diphosphate.
Domains: GcpE (PF04551)

Associated metabolites:
2-C-Methyl-D-erythritol

Pathways:
Biosynthesis of secondary metabolites (map01110); isopentenyl diphosphate biosynthesis via DXP pathway; Terpenoid backbone biosynthesis (map00900)

Gene Ontology:
Biological process: terpenoid biosynthetic process; isopentenyl diphosphate biosynthetic process, methylerythritol 4-phosphate pathway
Molecular function: 4 iron, 4 sulfur cluster binding; iron ion binding; 4-hydroxy-3-methylbut-2-en-1-yl diphosphate synthase activity

References:
PMID 17550600